A drug

## Properties
* Formula: C19H24N4O2. (C2H6O4S)2
* Exact mass: 592.1873
* Mol weight: 592.69

## Efficacy
* Antifungal, Antiprotozoal

## Diseases
* Pneumocystis jiroveci pneumonia
* Pneumonia due to Pneumocystis carinii

This drug is Pentamidine isethionate (USP).
KEGG drug D00834
Also called: Pentamidine isetionate (JAN); Pentamidine diisethionate; Pentam 300 (TN)

## Classification
* Anatomical Therapeutic Chemical (ATC) classification > P ANTIPARASITIC PRODUCTS, INSECTICIDES AND REPELLENTS > P01 ANTIPROTOZOALS > P01C AGENTS AGAINST LEISHMANIASIS AND TRYPANOSOMIASIS > P01CX Other agents against leishmaniasis and trypanosomiasis > P01CX01 Pentamidine isethionate
* USP drug classification > Antiparasitics > Antiprotozoals > Pentamidine
* Therapeutic category of drugs in Japan > 6  Agents against pathologic organisms and parasites > 64  Parasitics (systemic) > 641  Antiprotozoans > 6419  Others
* Antimicrobials > Antiparasitics > Agents against Leishmaniasis and Trypanosomiasis > Others

## Comment
* Prevention and treatment of pneumonia
* Therapeutic category: 6419
* ATC code: P01CX01
* Chemical structure group: DG01902
* Product (DG01902): D00834<JP/US>

## Cross-references
* CAS: 140-64-7
* PubChem: 7847899
* ChEBI: 7977
* LigandBox: D00834
* J-GLOBAL: J327.483G
